L-dopachrome biosynthesis

Organism: Homo sapiens
Source: HumanCyc (Pathway Commons 12) PWY-6481

Tyrosinases are involved in many biologically essential functions such as pigmentation, sclerotization, primary immune response and host defence. The tyrosinases use molecular oxygen to catalyze two different enzymatic reactions - the ortho-hydroxylation of monophenols to ortho-diphenols (monophenolase, cresolase acticity) and the oxidation of ortho-diphenols to ortho-quinones (diphenolase, catecholase activity). They belong to the family of class 3 copper proteins, which contain two copper atoms at the active site, each stabilized by three his residues (PMID 10820445). hs01248-monomer is a melanocyte-specific enzyme critical for the synthesis of melanin, which takes place in a post-Golgi compartment termed the melanosome. It converts tyr to L-dopa and L-dopa to dopaquinone. Once formed, dopaquinone can spontaneously rearrange to form the cyclic cpd-8652, and the later can spontaneously react with a second molecule of dopaquinone, forming L-dopa and L-dopachrome. L-dopachrome is the building block for melanin. This molecule is subject to both enzymatic and non-enzymatic oxidation and polymerization steps that lead to formation of the many different types of melanins.
References, PMID: 19374959, 1740428

Steps in order:

1. L-tyrosine + oxygen → dopaquinone + H2O
O2 + tyr => dopaquinone + H2O
Takes place in: cytosol
Catalyst: tyrosinase [membrane] with cofactor Cu2+ (EC 1.14.18.1)
References, PMID: 6814365
Leads to: step 2

2. dopaquinone → leucodopachrome + H+
dopaquinone => leucodopachrome + H+
Takes place in: cytosol
Leads to: step 3

3. leucodopachrome + dopaquinone → L-dopachrome + L-dopa
leucodopachrome + dopaquinone => L-dopachrome + L-dopa
Takes place in: cytosol

Members (1): TYR